Possible Homo sapiens genes, matched automatically to the figure's text: PRKCB, PRKCD, PRKCA, CAMK2B, PRKCG, PRKCH, PRKCE, PRKD3, PRKCZ, PRKCI, PRKCQ

Caption: Schematic diagram illustrating the calcium signaling pathway involved in ketamine-mediated dysregulation of UBSM contraction. Genes upregulated following treatment with ketamine are indicated by the symbol +. Downregulated genes are indicated by the symbol -. PKC, protein kinase C; BK, large-conductance voltage- and Ca2+-activated; CAMK2, calcium/calmodulin dependent protein kinase 2; UBSM, urinary bladder smooth muscle.
Paper: Ketamine-induced bladder dysfunction is associated with extracellular matrix accumulation and impairment of calcium signaling in a mouse model. Cheng-Huang Shen, et al. Mol Med Rep. 2019 Apr;19(4):2716-2728. PMC6423593, F8
Pathway figure: Schematic diagram illustrating the calcium signaling pathway involved in ketamine-mediated dysregulation of UBSM contraction
